CCC-Wash (WASH1, FAM21C) complex
Homo sapiens, CORUM

All 10 human COMMD family members coprecipitated endogenous CCDC93. The interaction experiments validated the notion that these factors form a multiprotein complex. COMMD1 is directly linked to early endosomes through its interaction with a protein complex containing CCDC22, CCDC93, and C16orf62. This COMMD/CCDC22/CCDC93 (CCC) complex interacts with the multisubunit WASH complex, an evolutionarily conserved system, which is required for endosomal deposition of F-actin and cargo trafficking in conjunction with the retromer. Interactions between the WASH complex subunit FAM21, and the carboxyl-terminal ends of CCDC22 and CCDC93 are responsible for CCC complex recruitment to endosomes. In the absence of the CCC complex or its recruitment to endosomes, ATP7A is mislocalized and does not traffic in response to copper availability, resulting in altered copper handling.

Synonyms: CCC (COMMDs1-10, CCDC22, CCDC93)-C16orf62-WASH (WASH1, FAM21C) complex
Functions: filamentous actin; vesicle cargo loading; copper ion homeostasis; WASH complex
Disease: Depletion of CCC complex components leads to lack of copper-dependent movement of the copper transporter ATP7A from endosomes, resulting in intracellular copper accumulation and modest alterations in copper homeostasis in humans with CCDC22 mutations.
Cell line: HEK293T cells; HeLa cells
Purification: coimmunoprecipitation; fluorescence technology
Reference: PMID 25355947

Subunits (15):
- COMMD8 (COMM domain containing 8): COMM domain-containing protein 8
- COMMD5 (COMM domain containing 5): COMM domain-containing protein 5
- COMMD1 (copper metabolism domain containing 1): COMM domain-containing protein 1
- WASHC2C (WASH complex subunit 2C): WASH complex subunit 2C
- COMMD10 (COMM domain containing 10): COMM domain-containing protein 10
- COMMD2 (COMM domain containing 2): COMM domain-containing protein 2
- COMMD4 (COMM domain containing 4): COMM domain-containing protein 4
- VPS35L (VPS35 endosomal protein sorting factor like): VPS35 endosomal protein-sorting factor-like
- COMMD6 (COMM domain containing 6): COMM domain-containing protein 6
- WASHC1 (WASH complex subunit 1): WASH complex subunit 1
- CCDC22 (CCC complex scaffolding subunit CCDC22): Coiled-coil domain-containing protein 22
- CCDC93 (CCC complex scaffolding subunit CCDC93): Coiled-coil domain-containing protein 93
- COMMD9 (COMM domain containing 9): COMM domain-containing protein 9
- COMMD3 (COMM domain containing 3): COMM domain-containing protein 3
- COMMD7 (COMM domain containing 7): COMM domain-containing protein 7
